probable transcriptional regulator (PA0739)

Organism: Pseudomonas aeruginosa PAO1
Location: Cytoplasmic
General function: regulation of transcription, DNA-templated
Specific function: sequence-specific DNA binding transcription factor activity

Gene Ontology
Function: sequence-specific DNA binding transcription factor activity
Process: regulation of transcription, DNA-templated